Automatic matches of the figure's words to Homo sapiens gene names (unchecked): BCR, IL21R, CD86, CD40, IFNG, CD28, CD80

Caption: The regulation and function of CD86. The CD86 molecule plays an active role in developing the immunogen or tolerogen response. After the antigen is recognized by BCR (1.) and processed inside the cell, its fragments appear on the surface of the MHCII molecule. During this process, the BCR signaling pathway is activated, and the expression of CD86 is increased. MHCII molecules present the antigen to T cells, which recognize it through their specific T‐cell receptor (2.). This binding induces IL‐21 production and CD40L expression (3.), which further activates B cells via the NF‐kB signaling pathway. NF‐kB activity also increases CD86 expression (4.), which enhances the cytokine production of T cells by binding to CD28. Finally, CD80‐CTLA‐4 binding (5.) inhibits further activation of T cells. BCR, B‐cell receptor; CTLA‐4, cytotoxic T‐lymphocyte‐associated protein 4; IL‐6R/IL‐21R, interleukin‐6/21 receptor; IFNγ, interferon‐gamma; MHCII, major histocompatibility complex II; NF‐kB, nuclear factor‐kB; TCR, T‐cell receptor
Paper: CD86, the double agent: Significance of CD86 expression in B‐cell malignancies. Gábor Barna, et al. Int J Cancer. 2025 Jul 10;157(9). PMC12407040, F1
Pathway figure: Regulation and function of CD86
